Text mining of the figure suggests these Homo sapiens genes: ACSL1, GPAT3, GPAT4, GPAT2, LPA, AGPAT1, AGPAT2, AGPAT4, AGPAT5, AGPAT3, DGAT1, DGAT2, PC

Caption: Multiple isoforms catalyze each step in the glycerol-3-phosphate pathway of TAG synthesis. GPAT1 and GPAT2 on the outer mitochondrial membrane compete with carnitine palmitoyl transferase-1 for acyl-CoAs that may be used for glycerolipid biosynthesis or for β-oxidation. Like GPAT1 and 2, GPAT3 and GPAT4 catalyze the esterification of glycerol-3-phosphate to form lysophosphatidic acid (LPA). As many as 5 possible 1-acyl-sn-glycerol-3-phosphate acyltransferases (AGPAT; also known as LPAAT) esterify LPA to form phosphatidic acid (PA). Three isoforms of phosphatidic acid phosphohydrolase (PAPase, which is also known as lipin), hydrolyze the phosphate to form diacylglycerol (DAG). Two major isoforms of diacylglycerol acyltransferase (DGAT) catalyze the third esterification to form triacylglycerol (TAG). Both PA and DAG are also precursors for the glycerophospholipids, phosphatidylcholine (PC), phosphatidylethanolamine (PE), phosphatidylserine (PS), phosphatidylinositol (PI), phosphatidylglycerol (PG), and cardiolipin (CL). The DAG produced by this pathway can activate protein kinase C.
Paper: Glycerol-3-phosphate acyltransferases: Rate limiting enzymes of triacylglycerol biosynthesis. Angela A. Wendel, et al. Biochim Biophys Acta. ;1791(6):501-506. PMC2737689, Figure 2
Pathway figure: Multiple isoforms catalyze each step in the glycerol-3-phosphate pathway of TAG synthesis
